Anaphase-Promoting core complex
Organism: Saccharomyces cerevisiae S288C
Complex Portal accession: CPX-756
Also called: Anaphase-Promoting Complex; Anaphase Promoting Complex/Cyclosome; APC/C; APC; Cyclosome; Anaphase-Promoting Complex core complex

APC, a key regulator of cell cycle progression, is a conserved cullin-RING E3 ubiqutin ligase which facilitates multiubiqutination of cell cycle proteins, including cyclins, so marking them for proteasomal destruction. Generally believed that APC acts as a scaffold that brings E2 enzymes and substrates into close proximity. APC activity is required for metaphase-anaphase transition, mitotic exit, G1 phase and DNA replication. Targets securin for destruction, which is necessary for chromosome segregation. APC seems to have similar function in meiosis. Co-activators, CDC20 and CDH1, associate with APC core complex at specific stages of cell cycle, and are thought to be involved in substrate specificity. APC-Cdc20 (CPX-760) is active in presence of high cyclin-cdk activity in M phase but after metaphase when cyclin-cdk activity decreases, Cdh1 is dephosphorylated, CDC20 is degraded and APC-CDH1 (CPX-761) activated. Ama1 (CPX-762) is meiotic co-activator required for sporulation and contributes to securin degradation and cyclin Clb5 in anaphase of meiosis. All APC co-activators, characterized by the presence of sequence elements, C-box and the IR-tail, that mediate their binding to APC, contain a C-terminal WD40 domain, predicted to fold into a propeller-like structure, believed to recognize APC substrates by interacting with specific recognition elements in substrates, D-boxes and KEN-boxes. Genetic inactivation of APC is lethal.

Properties: MW = 1.7 MDa. APC is an asymmetric triangular complex (200 by 230 A in size), composed of an outer wall that encloses an internal cavity. The largest APC subunit, APC1, bridges two distinct subcomplexes, the “catalytic core” subcomplex including APC2 and APC11, the Cullin and RING-finger subunits that characterize the APC as a member of the multisubunit cullin-RING family of ubiquitin ligases, and the three TPR subunits CDC27, CDC16, and CDC23, and requires APC4 and APC5 to interact with Apc1. May also exist as a dimer in vivo. Purified APC forms dimers in vitro, which have enhanced processivity.

Gene Ontology: anaphase-promoting complex (GO:0005680); anaphase-promoting complex-dependent catabolic process (GO:0031145); protein ubiquitination (GO:0016567); regulation of mitotic cell cycle (GO:0007346); ubiquitin protein ligase activity (GO:0061630)

Components:
1. CDC16 (Anaphase-promoting complex subunit CDC16, UniProt P09798)
2. CDC26 (Anaphase-promoting complex subunit CDC26, UniProt P14724)
3. CDC23 (Anaphase-promoting complex subunit CDC23, UniProt P16522)
4. CDC27 (Anaphase-promoting complex subunit CDC27, UniProt P38042)
5. MND2 (Anaphase-promoting complex subunit MND2, UniProt P40577)
6. DOC1 (Anaphase-promoting complex subunit DOC1, UniProt P53068)
7. APC1 (Anaphase-promoting complex subunit 1, UniProt P53886)
8. APC4 (Anaphase-promoting complex subunit 4, UniProt Q04601)
9. APC5 (Anaphase-promoting complex subunit 5, UniProt Q08683)
10. APC9 (Anaphase-promoting complex subunit 9, UniProt Q12107)
11. APC11 (Anaphase-promoting complex subunit 11, UniProt Q12157)
12. SWM1 (Anaphase-promoting complex subunit SWM1, UniProt Q12379)
13. APC2 (Anaphase-promoting complex subunit 2, UniProt Q12440)

EC: 6.3.2.19
EMDB maps: EMD-1820, EMD-1821, EMD-1822
Evidence: physical interaction evidence used in manual assertion (ECO:0000353); intact:EBI-1251419
References: PMID 9695848, PMID 15678131, PMID 16896351, PMID 16364911, PMID 15797379, PMID 29167309